MNXR116253: ribonucleoside-diphosphate reductase

Reaction: CDP (MNXM1102191) + a reduced glutaredoxin (MNXM738115) = dCDP (MNXM411) + an oxidized glutaredoxin (MNXM733039) + H2O (WATER)
Mass and charge balanced.
Compounds:
- CDP (MNXM1102191; chebi:58069), C9H12N3O11P2, charge -3, SMILES NC1=NC(=O)N([C@@H]2O[C@H](COP(=O)([O-])OP(=O)([O-])[O-])[C@@H](O)[C@H]2O)C=C1
- a reduced glutaredoxin (MNXM738115; metacycM:Red-Glutaredoxins), C10H15N5O4S2*4, charge 0, SMILES [*]NC(=O)C(CS)NC(=O)C([*])NC(=O)C([*])NC(=O)C(CS)N[*]
- dCDP (MNXM411; chebi:58593), C9H12N3O10P2, charge -3, SMILES NC1=NC(=O)N([C@H]2C[C@H](O)[C@@H](COP(=O)([O-])OP(=O)([O-])[O-])O2)C=C1
- an oxidized glutaredoxin (MNXM733039; metacycM:Ox-Glutaredoxins), C10H13N5O4S2*4, charge 0, SMILES [*]NC(=O)C1CSSCC(N[*])C(=O)NC([*])C(=O)NC([*])C(=O)N1
- H2O (WATER; mnx:WATER), H2O, charge 0, SMILES [H]O[H]
EC numbers: 1.17.4.1 (ribonucleoside-diphosphate reductase)

The same reaction in each source database:
- MetaCyc RIBONUCLEOSIDE-DIP-REDUCTII-RXN: dCDP + an oxidized NrdH glutaredoxin-like protein + H2O <= CDP + a reduced NrdH glutaredoxin-like protein
